Ankrah2021 - Genome scale metabolic model of Drosophila gut microbe Lactobacillus brevis (BioModels MODEL2002040005): D-Alanine metabolism
Organism: Levilactobacillus brevis
2 reactions and 4 genes.

1. DALTAL, EC 6.3.2.16
   0.01 lipoteichoic acid (n=25, LPL specific) + 25 D-Alanine + 25 ATP → 0.01 Lipoteichoic acid (n=25) with 100% D-Ala substitutions (LPL specific) + 25 ADP + 25 Phosphate  (cytoplasm)
   Genes: (LbDm2_0056 and LbDm2_0057 and LbDm2_0058 and LbDm2_0059) or (LbDm2_0056 and LbDm2_0057 and LbDm2_0058 and LbDm2_0059)

2. DARTAL
   teichoic acid containing ribitol-P + 25 D-Alanine + 25 ATP → ribitol teichoic acid (n=25) with D-Ala substitutions + 25 ADP + 25 Phosphate  (cytoplasm)
   Genes: (LbDm2_0056 and LbDm2_0057 and LbDm2_0058 and LbDm2_0059) or (LbDm2_0056 and LbDm2_0057 and LbDm2_0058 and LbDm2_0059)